# Leucyl-leucyl-norleucine
KEGG compound C11328

Properties:
  Formula: C18H35N3O4
  Exact mass: 357.2628
  Mol weight: 357.4882

Cross-references:
  PubChem: 13503
  ChEBI: 6419
  NIKKAJI: J2.774.121E
